Organism: Homo sapiens

Subunits:
Basigin (BSG, UniProt P35613). Plays an important role in targeting the monocarboxylate transporters SLC16A1, SLC16A3 and SLC16A8 to the plasma membrane. Plays pivotal roles in spermatogenesis, embryo implantation, neural network formation and tumor progression. Stimulates adjacent fibroblasts to produce matrix metalloproteinases (MMPS). Seems to be a receptor for oligomannosidic glycans. In vitro, promotes outgrowth of astrocytic processes.
Integrin alpha-3 (ITGA3, UniProt P26006). Integrin alpha-3/beta-1 is a receptor for fibronectin, laminin, collagen, epiligrin, thrombospondin and CSPG4. Integrin alpha-3/beta-1 provides a docking site for FAP (seprase) at invadopodia plasma membranes in a collagen-dependent manner and hence may participate in the adhesion, formation of invadopodia and matrix degradation processes, promoting cell invasion. Alpha-3/beta-1 may mediate with LGALS3 the stimulation by CSPG4 of endothelial cells migration.
Integrin beta-1 (ITGB1, UniProt P05556)

Enzyme or complex: ITGA3-ITGB1-BSG complex